Automatic matches of the figure's words to Homo sapiens gene names (unchecked): TUSC2, RBM38, EIF4E, MAPK12, RMND5A, PA2G4, RPP14, TP53, EP300, PHF6, CAMK2B, UBTF, SUB1, CRYAB, RING1, MAF, MBD1, NIFK, POLR2H, PARN, CRYBA1, CRYBA4

Caption: Impact of flight condition on expression of crystallins in the network of proteins associated with ophthalmic disease as defined by Ingenuity Pathway Analysis (IPA, https://www.qiagenbioinformatics.com/products/ingenuitypathway-analysis). Red = up-regulated (p < 0.1). Grey = un-changed. Green = down-regulated (p < 0.1). This figure is generated with IPA software. —Direct interaction. ╌╌╌╌ Indirection interaction. → Activation, expression, location, modification, molecular cleavage, phosphorylation, protein-DNA interactions, protein-RNA interactions, regulation of binding, transcription. ◊ Enzyme. Ion Channel. A more detailed description of the network illustration (squares, circles, etc.) can be found at the Ingenuity Systems website. http://qiagen.force.com/KnowledgeBase/articles/Basic_Technical_Q_A/Legend.
Paper: Characterization of mouse ocular response to a 35-day spaceflight mission: Evidence of blood-retinal barrier disruption and ocular adaptations. Xiao W. Mao, et al. Sci Rep. 2019;9:8215. PMC6547757, Figure 10
Pathway figure: Impact of flight condition on expression of crystallins in the network of proteins associated with ophthalmic disease as defined by Ingenuity Pathway Analysis (IPA, https://www.qiagenbioinformatics.com/products/ingenuitypathway-analysis)
